Undirected pairwise correlation network (left) highlighting volatile acids, aldehydes, alcohols, and hydrocarbons produced during simulated anaerobic soil disinfestation (ASD) established using rice bran amendment at a rate of 20 t ha–1
Temporal Dynamics of the Soil Metabolome and Microbiome During Simulated Anaerobic Soil Disinfestation. Shashika S. Hewavitharana, et al. Front Microbiol. 2019;10:2365. PMC6803440, F8

Undirected pairwise correlation network (left) highlighting volatile acids, aldehydes, alcohols, and hydrocarbons produced during simulated anaerobic soil disinfestation (ASD) established using rice bran amendment at a rate of 20 t ha–1. The WGCNA network determines network neighborhoods (brown and blue metabolic modules) associated with the latter, anaerobic stages of the process (also see ). Production of many of these metabolites is associated with this anaerobic stage and, where all metabolites are present as demonstrated by the production of C6 compounds (right), co-production may outline a putative pathway contributed by one or more community members of the transitioning microbiome. Triacylglycerides or glycerolipids, most of which are members of the turquoise module, are suggested as possible sources of substrate for volatile organic compound production. Compounds outlined in the putative pathway are highlighted in red in the network.
